Drug: Difemerine (INN)
KEGG drug D07079

[Properties]
* Formula: C20H25NO3
* Exact mass: 327.1834
* Mol weight: 327.4174

[Efficacy]
* Muscarinic acetylcholine receptor antagonist

[Pathways of the targets]
* Calcium signaling pathway (hsa04020)
* cAMP signaling pathway (hsa04024)
* Neuroactive ligand-receptor interaction (hsa04080)
* Cholinergic synapse (hsa04725)

[Classification]
* Anatomical Therapeutic Chemical (ATC) classification > A ALIMENTARY TRACT AND METABOLISM > A03 DRUGS FOR FUNCTIONAL GASTROINTESTINAL DISORDERS > A03A DRUGS FOR FUNCTIONAL GASTROINTESTINAL DISORDERS > A03AA Synthetic anticholinergics, esters with tertiary amino group > A03AA09 Difemerine
* Target-based classification of drugs > G Protein-coupled receptors > Rhodopsin family > Acetylcholine (muscarinic) > CHRM

[Comment]
* ATC code: A03AA09

[Cross-references]
* CAS: 80387-96-8
* PubChem: 51091421
* LigandBox: D07079
* NIKKAJI: J7.951K
